Organism: Homo sapiens

Regulation collected from pathway and interaction resources:
- Binding partners, no direction known: DVL3 [HPRD, HuRI, IntAct, SPIKE; PMID 16189514, 32296183]; LLCFC1 [HPRD, SPIKE; PMID 16189514]; NME7 [HuRI, IntAct; PMID 25416956, 32296183]; NUDT21 [HINT, Lit-BM-17; PMID 26496610, 21900206]; TRIM41 [HuRI, IntAct; PMID 21516116, 32296183]; [this gene product] [HuRI, IntAct; PMID 25416956, 32296183]; ZBTB8A [HuRI, IntAct, SPIKE; PMID 16189514, 25416956, 32296183]

Intercellular roles and location: intracellular, transmembrane

Target: ZBTB48
Identifier: P10074
Protein name: Zinc finger and BTB domain-containing protein 48